OptFlux repository model iCAC490: Fatty acid metabolism
Organism: Clostridium acetobutylicum ATCC 824
3 reactions and 1 gene.

1. Palmitate:CoA ligase (AMP-forming), EC 6.2.1.3
   ATP + CoA + Hexadecanoic acid <=> Diphosphate + AMP + 0.22 H+ + Palmitoyl-CoA  (cytoplasm)
   Genes: Unassigned

2. D-sorbitol-6-phosphate:NAD+ 2-oxidoreductase
   6 H2O + 6 NADP+ + 6 CoA + 7 FAD + Palmitoyl-CoA => 6 NADPH + 6 Acetyl-CoA + 2.63 H+ + Crotonoyl-CoA + 7 FADH2  (cytoplasm)
   Genes: Unassigned

3. (S)-3-Hydroxybutanoyl-CoA:NAD+ oxidoreductase, EC 1.1.1.35, 1.1.1.211
   NADH + H+ + Acetoacetyl-CoA => NAD+ + (S)-3-Hydroxybutanoyl-CoA  (cytoplasm)
   Genes: Unassigned